Pyruvate dehydrogenase E1-alpha deficiency
KEGG disease H01997
Category: Inherited metabolic disorder

Defects in the pyruvate dehydrogenase (PDH) complex are an important cause of primary lactic acidosis. It can also present as a more chronic neurodegenerative disease with extensive cerebral atrophy and structural anomalies in the brain, as Leigh syndrome. The great majority of PDH complex deficiencies result from mutations in the X-linked pyruvate dehydrogenase (E1) alpha subunit gene.

Genes
  PDHA1 (pyruvate dehydrogenase E1 subunit alpha 1)

Pathways
  Glycolysis / Gluconeogenesis (hsa00010)
  Pyruvate metabolism (hsa00620)

Networks
  Citrate cycle and pyruvate metabolism (nt06031)

Parent group
  Pyruvate dehydrogenase complex deficiency

Classification
  Human diseases in ICD-11 classification > 05 Endocrine, nutritional or metabolic diseases > Metabolic disorders > Inborn errors of metabolism > 5C53  Inborn errors of energy metabolism
  Pathway-based classification of diseases > Carbohydrate metabolism > nt06031  Citrate cycle and pyruvate metabolism

Cross-references
  ICD-11: 5C53.02
  MeSH: C564071
  OMIM: 312170

References
  De Meirleir L et al. Pyruvate dehydrogenase E1 alpha deficiency in a family: different clinical presentation in two siblings. J Inherit Metab Dis 21:224-6 (1998) PMID:9686362
  Lissens W et al. Mutations in the X-linked pyruvate dehydrogenase (E1) alpha subunit gene (PDHA1) in patients with a pyruvate dehydrogenase complex deficiency.
  Dahl HH. Pyruvate dehydrogenase E1 alpha deficiency: males and females differ yet again. Am J Hum Genet 56:553-7 (1995) PMID:7887408
